# demethylmacrocin O-methyltransferase
EC 2.1.1.102
Class: Transferases > Transferring one-carbon groups > Methyltransferases
Systematic name: S-adenosyl-L-methionine:demethylmacrocin 2'''-O-methyltransferase
Also called: demethylmacrocin methyltransferase; DMOMT

## Reaction
S-adenosyl-L-methionine + demethylmacrocin = S-adenosyl-L-homocysteine + macrocin

## Reactions in KEGG
S-Adenosyl-L-methionine + Demethylmacrocin <=> S-Adenosyl-L-homocysteine + Macrocin (R02859)

## Substrates
S-adenosyl-L-methionine; demethylmacrocin

## Products
S-adenosyl-L-homocysteine; macrocin

## Pathways
Biosynthesis of 12-, 14- and 16-membered macrolides (map00522)
Metabolic pathways (map01100)
Biosynthesis of secondary metabolites (map01110)

## Comment
Requires Mg2+. The enzyme, isolated from the bacterium Streptomyces fradiae, is involved in the biosynthesis of the macrolide antibiotic tylosin. The 2-hydroxy group of a 6-deoxy-D-allose moiety in demethylmacrocin acts as the methyl acceptor. Also acts on demethyllactenocin, giving lactenocin. Not identical with EC 2.1.1.101 macrocin O-methyltransferase.

## Orthologs
demethylmacrocin O-methyltransferase (tylE, K15995)

## History
EC 2.1.1.102 created 1992

## References
Kreuzman AJ et al. Two distinctive O-methyltransferases catalyzing penultimate and terminal reactions of macrolide antibiotic (tylosin) biosynthesis. Substrate specificity, enzyme inhibition, and kinetic mechanism. J Biol Chem 263:15626-33 (1988) PMID:3170602
